Reaction: hydrogencarbonate (MNXM1094693) [side 1] + Glutathionyl-leuc4 (MNXM162246) [side 1] + serotonin (MNXM357) [side 2] = hydrogencarbonate (MNXM1094693) [side 2] + Glutathionyl-leuc4 (MNXM162246) [side 2] + serotonin (MNXM357) [side 1]
Mass and charge balanced. Transport between compartments.
Compounds:
- hydrogencarbonate (MNXM1094693; chebi:17544), CHO3, charge -1, SMILES [H]OC(=O)[O-]
- Glutathionyl-leuc4 (MNXM162246; biggM:HC02199)
- serotonin (MNXM357; chebi:350546), C10H13N2O, charge 1, SMILES [NH3+]CCC1=CNC2=C1C=C(O)C=C2

The same reaction in each source database:
- BiGG: Bicarbonate [cytosol] + Serotonin [extracellular] + Glutathionyl-leuc4 [cytosol] = Bicarbonate [extracellular] + Serotonin [cytosol] + Glutathionyl-leuc4 [extracellular]

Names: Resistance-Nodulation-Cell Division (RND)
EC numbers: 2.A.60.1.14
Source identifiers: BiGG r2488
MetaNetX MNXR106303
